Automatic matches of the figure's words to Homo sapiens gene names (unchecked): AHR, RBX1, GATA3

Caption: Proposed model for the I3C disruption of a cross-regulatory positive feedback loop involving expression of GATA3 and ERα by stimulating the degradation of ERα protein. In the absence of I3C, ERα and the GATA3 transcription factor maintain a cross-regulatory positive feedback loop that results in a high level of ERα expression. ERα stimulates GATA3 transcription by interacting with an enhancer region in the GATA3 gene, whereas GATA3 stimulates ERα promoter activity by interacting its corresponding binding sites in the ERα promoter. I3C disrupts this feedback loop by inducing the ubiquitination and proteasome-mediated degradation of ERα protein. The I3C-induced degradative pathway requires the Rbx1 E3 ubiquitin ligase and the I3C activation and nuclear localization of AhR. We propose that I3C-activated AhR tethers Rbx1 to its ERα protein substrate for ubiquitination and subsequent destruction.
Paper: Indole-3-Carbinol Triggers Aryl Hydrocarbon Receptor-dependent Estrogen Receptor (ER)α Protein Degradation in Breast Cancer Cells Disrupting an ERα-GATA3 Transcriptional Cross-Regulatory Loop. Crystal N. Marconett, et al. Mol Biol Cell. 2010 Apr 1;21(7):1166-1177. PMC2847521, F11
Pathway figure: Proposed model for the I3C disruption of a cross-regulatory positive feedback loop involving expression of GATA3 and ERA by stimulating the degradation of ERA protein
